Curated chemical-gene interactions, Comparative Toxicogenomics Database
Organism: organism not stated

The compound results in decreased activity of protein:
- CPS1 (PMID 32017919)

Interactions in context:
- Adenosine Triphosphate affects the reaction [the compound results in decreased activity of CPS1 protein] (PMID 32017919)
- N-acetylglutamic acid affects the reaction [the compound results in decreased activity of CPS1 protein] (PMID 32017919)

Compound: H3B-120 (MeSH C000718013)
